A KEGG ortholog group

[Pathways]
  Axon guidance (map04360)

[Functional classification]
  KEGG Orthology (KO) > Brite Hierarchies > Protein families: metabolism > Protein kinases
  Enzymes > 2. Transferases > 2.7  Transferring phosphorus-containing groups > 2.7.10  Protein-tyrosine kinases > 2.7.10.1  receptor protein-tyrosine kinase
  Protein kinases > Receptor tyrosine kinases (RTK) > EPH family [OT]

This ortholog is Eph receptor A3.
KEGG ortholog K05104
Symbol: EPHA3, HEK, TYRO4
EC: 2.7.10.1

[Genes in model organisms]
  Homo sapiens (human): EPHA3
  Mus musculus (house mouse): Epha3
  Rattus norvegicus (rat): Epha3
  Danio rerio (zebrafish): epha3

[Cross-references]
  GO: 0005003

[References]
  Chiari R et al. Identification of a tumor-specific shared antigen derived from an Eph receptor and presented to CD4 T cells on HLA class II molecules. Cancer Res 60:4855-63 (2000)
  Pitulescu ME and Adams RH. Eph/ephrin molecules--a hub for signaling and endocytosis. Genes Dev 24:2480-92 (2010) doi:10.1101/gad.1973910
